FANCM: pathway-derived functional interactions
Reactome functional interaction network. Organism: Homo sapiens.

FANCM acts on [activation, same complex, shared input] FAAP100, FANCA, FANCB, FANCC, FANCE, FANCF, FANCG, FANCL, HES1, UBE2T.
FANCM acts on [catalysis, same complex, shared input] RPS27A, UBA52, UBB, UBC.
FANCM inhibits (-) and is acted on by [activation, inhibition] ILF3, PRKRA.
FANCM is acted on by [activation, same complex, shared input] EIF2AK2.
FANCM is functionally linked, without direction, to [catalysis, inhibition] USP1, WDR48.
FANCM is functionally linked, without direction, to [same complex, shared input] ATR, ATRIP, BLM, CENPS, CENPX, DCLRE1A, EME1, ERCC1, ERCC4, FAAP20, FAAP24, FAN1, FANCD2, FANCI, MUS81, POLN, RMI1, RPA1, RPA2, RPA3, SLX1A, SLX4, TOP3A.
FANCM is functionally linked, without direction, to [same complex] HSPA1B, HSPA8.
FANCM is functionally linked, without direction, to [same reaction] ADAR, DNAJC3, DUS2, NCK1, NPM1, SPHK1, STAT1, STAT3, TARBP2.